Endothelin-1 receptor
Homo sapiens, CORUM

Endothelin-1 is a potent vasoactive peptide that exerts its action via endothelin-A (ETA) and endothelin-B (ETB) receptors. Endothelin-A and endothelin-B receptors exist as constitutive homodimers at the plasma membrane, which are not altered in the presence of agonists or antagonists (PMID: 15838305).

Synonyms: EDNRA homodimer: Endothelin receptor type A
Functions: plasma membrane; G protein-coupled receptor signaling pathway; regulation of blood pressure; endothelin receptor signaling pathway
Drugs: Bosentan is a dual endothelin ETA and ETB receptor antagonist approved therapy for pulmonary artery hypertension (PAH) (PMID: 29226623). Pulmonary arterial hypertension (PAH) is a chronic disorder of the pulmonary vasculature characterized by elevated mean pulmonary arterial pressure eventually leading to right-sided heart failure and premature death. Macitentan is an oral, once-daily, dual endothelin (ET)A and ETB receptor antagonist with high affinity and sustained receptor binding that was approved for the treatment of PAH (PMID: 25604973). Ambrisentan is a selective endothelin-A receptor antagonist for treatment of pulmonary arterial hypertension (PAH) (PMID: 38488130). Sitaxentan is a selective ETA receptor antagonist (PMID: 31593221). Clazosentan, a selective endothelin receptor subtype A antagonist, reduces vasospasm-related morbidity and all-cause mortality following aneurysmal subarachnoid hemorrhage (SAH) in the Japanese population (PMID: 38903164). IgA nephropathy is one of the most common forms of glomerular disease. Patients with persistent proteinuria are at increased risk of progression to kidney failure. There is a significant need for safe and effective therapies to lower proteinuria in these patients. Sparsentan is a non-immunosuppressive agent that acts as a dual angiotensin AT1 and endothelin ETA antagonist. It lowers proteinuria in experimental models of glomerular disease and in affected patients (PMID: 38362830).
Cell line: HEK293 cells
Purification: fluorescent resonance energy transfer
Reference: PMID 15838305

Subunits (1):
- EDNRA (endothelin receptor type A): Endothelin-1 receptor; 2 copies
